FADS1: pathway-derived functional interactions
Reactome functional interaction network. Organism: Homo sapiens.

FADS1 is acted on by [expression control] CEBPB, E2F1, SREBF1, TFAP2A, TFAP2C.